# ubiquitin specific peptidase 2
Class: enzyme
Family: C19: Ubiquitin-specific protease
Genes: human USP2; mouse Usp2; rat Usp2

Ligands:
ML364 (inhibitor, inhibition; pKd 5.3; human; PMID 38055802)
ML364 (inhibitor, inhibition; pIC50 6.0; human; PMID 38055802)
MS102 (inhibitor, inhibition; human; PMID 38055802)